Folate Metabolism in Homo sapiens
Subsystem of Bordbar2011_TissueSpecific-Adipocyte_MetabolicNetwork (BioModels MODEL1111070000), a genome-scale metabolic model of Homo sapiens. It holds 8 reactions and 5 genes.

1. dihydrofolate reductase, EC 1.5.1.3
   7,8-Dihydrofolate + H+ + NADPH <=> NADP+ + 5,6,7,8-Tetrahydrofolate  (cytoplasm)
   Genes: NM_000791.3

2. formate-tetrahydrofolate ligase
   ATP + Formate + 5,6,7,8-Tetrahydrofolate <=> 10-Formyltetrahydrofolate + ADP + Phosphate  (cytoplasm)

3. formyltetrahydrofolate dehydrogenase
   10-Formyltetrahydrofolate + H2O + NADP+ => CO2 + H+ + NADPH + 5,6,7,8-Tetrahydrofolate  (cytoplasm)
   Genes: NM_012190.2

4. methenyltetrahydrofolate cyclohydrolase, EC 1.5.1.15, 3.5.4.9
   H2O + 5,10-Methenyltetrahydrofolate <=> 10-Formyltetrahydrofolate + H+  (cytoplasm)

5. methylenetetrahydrofolate reductase (NADPH2)
   5-Methyltetrahydrofolate + NADP+ <=> 2 H+ + 5,10-Methylenetetrahydrofolate + NADPH  (cytoplasm)
   Genes: NM_005957.3

6. methylenetetrahydrofolate dehydrogenase (NADP), EC 1.5.1.5
   5,10-Methylenetetrahydrofolate + NADP+ <=> 5,10-Methenyltetrahydrofolate + NADPH  (cytoplasm)

7. 6-pyruvoyltetrahydropterin synthase, EC 4.2.3.12
   2-Amino-4-hydroxy-6-(erythro-1,2,3-trihydroxypropyl)dihydropteridine triphosphate => 6-Pyruvoyl-5,6,7,8-tetrahydropterin + Inorganic triphosphate  (cytoplasm)
   Genes: NM_000317.1

8. sepiapterin reductase, reversible
   6-Pyruvoyl-5,6,7,8-tetrahydropterin + 2 H+ + 2 NADPH <=> 2 NADP+ + Tetrahydrobiopterin  (cytoplasm)
   Genes: NM_003124.3